Basophils
Organism: Homo sapiens
Source: PanglaoDB, cell type

Members (80):
- ACSS2, ADGRG3, ADORA2B, AQP9, BACE1, BMP4, CABLES1, CCL3, CCL4, CCR3, CD33, CD44, CD69, CDH1, CEBPA, CPA3, DNASE2B, E2F8, ENPP3, FADS1, FADS2, FAR2, FBXO9, FCER1A, GABBR1, GATA2, GPC4, GPR183, GRM6, H1-3, H2AC6, HDC, HGF, HTR1B, ID1, IFITM1, IGFBP7, IL3RA, IL4, IL4R, INF2, ITGAL, ITGAM, ITGAX, ITGB7, JAZF1, L1CAM, LAMA5, LTC4S, MBOAT1
- MS4A2, MS4A3, NFIL3, NPL, NT5C3A, O35936, OSBPL5, OTUB2, P2RY1, P43430, P51670, PDK3, PDZD4, PERP, PIGY, PLEKHG5, PLG, Q70KL2, Q91ZC6, RNF39, SLC26A3, SLC26A8, SNCAIP, ST6GALNAC5, SUPT3H, TEC, TLR4, TULP3, UNC93A, WRN